A compound

Properties
- Formula: C20H12
- Exact mass: 252.0939
- Mol weight: 252.31

This compound is Benzo[a]fluoranthene.
KEGG compound C19341

Cross-references
- CAS: 203-33-8
- PubChem: 124490013
